D-ribose degradation in Histophilus somni (strain 2336) (Haemophilus somnus)

Class: Carbohydrate metabolism

Sub-pathway: D-ribose 5-phosphate from beta-D-ribopyranose
Step 1 of 2: D-ribose pyranase, gene rbsD (HSM_0089), UniProt B0UV47, EC 5.4.99.62
  beta-D-ribopyranose = beta-D-ribofuranose [RHEA:25432]
  Location: Cytoplasm
  Function: Catalyzes the interconversion of beta-pyran and beta-furan forms of D-ribose.
  Evidence for the pathway: by sequence model
